Reaction: NADP(+) (MNXM5) + 2 Semidione (MNXM730661) = NADPH (MNXM738702) + 2 1,4-benzoquinone (MNXM740100)
Not balanced or not checked.

The same reaction in each source database:
- ModelSEED: NADPH + H+ + 2 Chinone = NADP + 2 Semidione

Names: NADPH2:quinone oxidoreductase; R02364; NADPH:quinone reductase
EC numbers: 1.6.5.5 (NADPH:quinone reductase)
Source identifiers: ModelSEED rxn14119
MetaNetX MNXR137864
